# E3 ubiquitin-protein ligase RNF8 (gene RNF8, UniProt O76064, HMDBP09324, locus 6p21.3); also called RING finger protein 8

Organism: Homo sapiens
Type: enzyme
EC: 2.3.2.27
Location: Nucleus; Midbody
General function: Involved in acid-amino acid ligase activity
Specific function: E3 ubiquitin-protein ligase required for assembly of repair proteins to sites of DNA damage. Catalyzes the 'Lys-63'- linked ubiquitination of histone H2A and H2AX. Following DNA double-strand breaks (DSBs), it is recruited to the sites of damage by ATM-phosphorylated MDC1, mediates the ubiquitination of histones H2A and H2AX, thereby promoting the formation of TP53BP1 and BRCA1 ionizing radiation-induced foci (IRIF). Promotes the formation of 'Lys-63'-linked polyubiquitin chains and functions with the specific ubiquitin-conjugating UBE2N/UBC13. Substrates that are polyubiquitinated at 'Lys-63' are usually not targeted for degradation. Enforces the G2/M DNA damage checkpoint. Controls the recruitment of UIMC1-BRCC3 (RAP80-BRCC36) and PAXIP1/PTIP to DNA damage sites following DNA double-strand breaks (DSBs). Ubiquitination of histone H2A requires UBE2N but not MMS2 (UBE2V2). May also ubiquitinate histone H2B. Catalyzes the 'Lys- 63'-linked ubiquitination of PCNA. May be required for proper exit from mitosis after spindle checkpoint activation and may regulate cytokinesis. May play a role in the regulation of RXRA-mediated transcriptional activity. Not involved in RXRA ubiquitination by UBE2E2
Domains: zf-C3HC4 (PF00097), FHA (PF00498)

## Associated metabolites
Adenosine monophosphate; Pyrophosphate; Adenosine triphosphate; Phosphate

## Gene Ontology
Component: nucleus; intracellular membrane-bounded organelle; membrane-bounded organelle; organelle
Function: acid-amino acid ligase activity; ion binding; ligase activity, forming carbon-nitrogen bonds; transition metal ion binding; catalytic activity; binding; metal ion binding; zinc ion binding; ligase activity; protein binding; cation binding
Process: response to stress; response to dna damage stimulus; cellular response to stress; cell division; protein modification by small protein conjugation; protein modification by small protein conjugation or removal; response to stimulus; protein modification process; macromolecule modification; metabolic process; macromolecule metabolic process; protein ubiquitination; cellular process

## References
PMID 14574404, PMID 14702039, PMID 15489334, PMID 18669648, PMID 19690332, PMID 18948756, PMID 16215985, PMID 19203578, PMID 9734811, PMID 18001824, PMID 18001825, PMID 19203579, PMID 14981089, PMID 20023648, PMID 9852682, PMID 11322894, PMID 18077395, PMID 18006705, PMID 17724460, PMID 18337245, PMID 18678647, PMID 19124460, PMID 19015238, PMID 19202061